Ortholog: kelch repeat and BTB domain-containing protein 4
KEGG ortholog K10472
Symbol: KBTBD4

Genes in model organisms:
  Homo sapiens (human): KBTBD4
  Mus musculus (house mouse): Kbtbd4
  Rattus norvegicus (rat): Kbtbd4
